Curated chemical-gene interactions, Comparative Toxicogenomics Database
Organism: Mus musculus

Interactions in context:
- the compound affects the reaction [[Potassium results in increased activity of KCNQ2 protein] which results in increased import of Thallium] (PMID 15634793)

Compound: ezogabine (MeSH C101866)
